N-glycylclavaminate (cpd47127) in ModelSEED biochemistry

formula C10H13N3O5, charge 0, mass 255.23; SMILES [NH3+]CC(=O)NC/C=C1\O[C@H]2CC(=O)N2[C@@H]1C(=O)[O-]; InChIKey VOVBFEQUIMSOMM-FLFLUOMASA-N

Synonyms: N-glycylclavaminic acid

MetaCyc CPD-24202

Formed in:
- ATP + Glycine + Clavaminate <=> ADP + Phosphate + H+ + N-glycylclavaminate (rxn60283)
Consumed in:
- Acetyl-CoA + N-glycylclavaminate <=> CoA + H+ + N-acetylglycylclavaminate (rxn57352)